# Cytochrome P450 1A2 (gene CYP1A2, UniProt P05177, HMDBP01560, locus 15q24.1); also called CYPIA2, Cytochrome P(3)450, Cytochrome P450 4, Cytochrome P450-P3

Organism: Homo sapiens
EC: 1.14.14.1, 4.2.1.152
Location: Peripheral membrane protein; Peripheral membrane protein; Endoplasmic reticulum membrane; Microsome membrane
General function: Involved in monooxygenase activity
Specific function: Cytochromes P450 are a group of heme-thiolate monooxygenases. In liver microsomes, this enzyme is involved in an NADPH-dependent electron transport pathway. It oxidizes a variety of structurally unrelated compounds, including steroids, fatty acids, and xenobiotics. Most active in catalyzing 2-hydroxylation. Caffeine is metabolized primarily by cytochrome CYP1A2 in the liver through an initial N3-demethylation. Also acts in the metabolism of aflatoxin B1 and acetaminophen. Participates in the bioactivation of carcinogenic aromatic and heterocyclic amines. Catalizes the N-hydroxylation of heterocyclic amines and the O-deethylation of phenacetin.
Domains: p450 (PF00067)

## Reactions
RH+reduced flavoprotein + Oxygen = ROH+oxidized flavoprotein + Water (experimental data)

## Associated metabolites
Paraxanthine; Caffeine (PMID 8846619, 19515014, 19934256, 9492382); 1,7-Dimethyluric acid; 1-Methylxanthine; Linoleic acid; 12,13-EpOME; 9,10-Epoxyoctadecenoic acid; Heme; NADPH; Theophylline (PMID 8846619, 19754423, 19934256, 1346993); Aflatoxin B1; Verapamil; Olanzapine; Ondansetron; Imipramine; Ranitidine; Clotrimazole; Acetaminophen; Warfarin; Propranolol; Pantoprazole; Hesperetin; Levofloxacin; Androstenedione; Formic acid; Estrone; Estradiol (PMID 19934256, 12865317); NADP; Testosterone; Arachidonic acid; Parathion; Oxygen; Formaldehyde; all-trans-Retinoic acid; Valproic acid; Water; 5,6-Epoxy-8,11,14-eicosatrienoic acid; 8,9-Epoxyeicosatrienoic acid; Testosterone sulfate; Hydrogen sulfide; 19-Hydroxyandrost-4-ene-3,17-dione; 7a-Hydroxytestosterone; 19-Oxotestosterone; 6-Hydroxymelatonin; 15(S)-HPETE; 14,15-Epoxy-5,8,11-eicosatrienoic acid; 11,12-Epoxyeicosatrienoic acid; 16(R)-HETE; 11,12,15-THETA; 11H-14,15-EETA; 11,14,15-THETA; Codeine; Citalopram; 15H-11,12-EETA; 19-Oxoandrost-4-ene-3,17-dione; 19-Hydroxytestosterone; 19(S)-HETE; Omeprazole; Ketoconazole; Melatonin (PMID 19919601, 15616152, 19934256, 15626586); 4-OH-Retinal; Menadione (PMID 19934256); Fluvoxamine (PMID 9868741, 8968657, 8846619, 16910628, 10774624, 19934256, 15664751); Nicotine (PMID 19934256); Bortezomib (PMID 19515014, 19934256); Phentermine (PMID 19934256); Betaxolol (PMID 19934256); Erythromycin (PMID 19934256); 7-Hydroxyticlopidine (PMID 19934256); N-Desmethylcitalopram (PMID 19934256); Nelfinavir (PMID 19934256); 12-Hydroxynevirapine (PMID 19934256); Ziprasidone (PMID 19934256); Anagrelide (PMID 19934256); Carmustine (PMID 19934256); Ropinirole (PMID 18691132, 19934256); Lidocaine (PMID 19754423, 19934256, 10901707); Ropivacaine (PMID 9834040, 19934256); Bupivacaine (PMID 19934256); Tenofovir (PMID 19934256); 4-ene-Valproic acid (PMID 19934256); Zolmitriptan (PMID 19934256); Nitroprusside (PMID 19934256); Methadone (PMID 19934256); 5-Hydroxyomeprazole (PMID 19934256); Pyrazinamide (PMID 19934256); Chlorzoxazone (PMID 19934256); Aminoglutethimide (PMID 6765487); Grepafloxacin (PMID 10589374, 20210724); Norepinephrine (PMID 19934256); Mirtazapine (PMID 11607047, 19934256, 10997935); Palonosetron (PMID 15378559, 15102873); Mexiletine (PMID 19934256, 9690950); Tacrine (PMID 19754423, 19934256, 12065442); Progesterone (PMID 19934256); Sorafenib (PMID 21350850); Griseofulvin (PMID 19934256, 9029748); Nisoldipine (PMID 19934256); Secobarbital (PMID 10064569); Promazine 5-sulfoxide (PMID 19515014, 19934256); Hydroxylansoprazole (PMID 19934256); Nabumetone (PMID 19204080); Enoxacin (PMID 19934256); Quinine (PMID 19934256); Duloxetine (PMID 21366359, 18307373, 17121211, 19480470); Chlorpromazine (PMID 10901285, 11996015, 19934256); Pefloxacin (PMID 19934256); Flutamide (PMID 19754423, 19934256, 9351907); Cimetidine (PMID 19934256); Haloperidol (PMID 11133003); Ritonavir (PMID 19934256); Albendazole (PMID 19934256); Oxaliplatin (PMID 19934256); Erlotinib (PMID 19733976, 16890575, 16166415, 17575239, 16609030); Ciprofloxacin (PMID 19934256); Toremifene (PMID 19934256); Nortriptyline (PMID 18359012, 19515014, 19934256, 9193876); Fluorouracil (PMID 19934256); Zafirlukast (PMID 19934256); Methoxsalen (PMID 19934256); Carbamazepine (PMID 19754423, 19934256); Cinnarizine (PMID 19515014, 19934256); 4'-Hydroxydiclofenac (PMID 19934256); Cisapride (PMID 19934256); Sulindac (PMID 19934256); Nafcillin; Rifabutin (PMID 19934256); N-desmethylimatinib (PMID 19754423, 19515014); Fluphenazine (PMID 19934256); Efavirenz (PMID 19934256); Guanabenz (PMID 19754423, 9351903); Dexmedetomidine (PMID 17973897, 16510159); O-Desmethylverapamil (D-702) (PMID 19934256); Aprepitant (PMID 15304427, 19934256); N-Desmethyltamoxifen (PMID 19515014, 12124303); E-3179 (PMID 19934256); Thioridazine (PMID 19934256); S-6-Hydroxywarfarin (PMID 19515014, 19934256); Daunorubicin (PMID 19934256); Ergotamine (PMID 19934256); Tizanidine (PMID 19754423, 19934256, 9929503); Delavirdine (PMID 19934256); Imiquimod (PMID 19934256); Thiabendazole (PMID 19754423, 19934256); Meclizine (PMID 19934256); Pentamidine (PMID 19934256); Riluzole (PMID 19754423, 19934256); Hydroxyzileuton (PMID 19754423, 19515014, 8654206); Modafinil (PMID 19934256); Tranylcypromine (PMID 19934256); 2-Oxoclopidogrel (PMID 19515014, 19934256); Methimazole (PMID 19934256); Malathion (PMID 19934256); Etoposide (PMID 19934256); Roxithromycin (PMID 19934256); O-Desmethylnaproxen (PMID 19515014, 19934256); Primidone (PMID 19934256); Pentoxifylline (PMID 19934256); 4-Hydroxypropofol (PMID 19934256); Trifluoperazine (PMID 19934256); Perphenazine (PMID 19934256); Dacarbazine (PMID 19934256); Terbinafine (PMID 19515014, 19934256); Clomifene (PMID 19934256); Ethanol (PMID 19934256); Quinidine (PMID 19934256); Almotriptan (PMID 12642466); Cyclobenzaprine (PMID 8818577, 19934256); Maprotiline (PMID 19934256); Isoniazid (PMID 19754423, 19934256); Rizatriptan (PMID 17125411); Desloratadine (PMID 19934256); Alosetron (PMID 19934256); Edetic Acid (PMID 10585740); Telithromycin (PMID 19934256); Lomefloxacin (PMID 19934256); Ramelteon (PMID 20478852); Dopamine (PMID 19934256); Frovatriptan (PMID 11735616, 12028321, 12028322, 19934256); Levobupivacaine (PMID 19934256); Tioconazole (PMID 19934256); Cinacalcet (PMID 19566113, 16368445); Clobetasol (PMID 19934256); Methoxyflurane (PMID 19934256); SR 49498 (PMID 19934256); Selegiline (PMID 19934256); cis,trans-5'-Hydroxythalidomide (PMID 19754423, 19515014); Rifampin (PMID 19934256); Tocainide (PMID 19934256); Praziquantel (PMID 19934256); Norfloxacin (PMID 19934256); Primaquine (PMID 19934256); 6-Hydroxyfluvastatin (PMID 19934256); Leflunomide (PMID 19754423, 19515014); Pimozide (PMID 19934256); Miconazole (PMID 19934256); Nifedipine (PMID 19934256); Proguanil (PMID 19934256); 8-Hydroxycarvedilol (PMID 19515014, 19934256); Doxepin (PMID 12180536, 11037801, 19934256); Desipramine (PMID 19934256); Ofloxacin (PMID 19934256); Cilostazol (PMID 10702888); Moclobemide (PMID 19934256); Propafenone (PMID 8423765, 19934256); Domperidone (PMID 19934256); Dexfenfluramine (PMID 19934256); Bromocriptine (PMID 19934256); Clarithromycin (PMID 19934256); Anastrozole (PMID 19934256); Gemfibrozil (PMID 19934256); Clomipramine (PMID 19934256); Dasatinib (PMID 19733976, 18556438); Lumiracoxib (PMID 19934256); 3'-Hydroxyhexobarbital (PMID 19934256); Rasagiline (PMID 18488080, 20517484, 18035186, 19934256); Methotrimeprazine (PMID 15701205); Clenbuterol (PMID 19934256); Theobromine (PMID 19934256, 10215755); Acenocoumarol (PMID 19515014); N-Desmethylaminopyrine (PMID 19515014, 19934256); 3-Hydroxymethylantipyrine (PMID 19515014, 19934256); Flunitrazepam (PMID 19934256); Bromazepam (PMID 19934256); Lopinavir (PMID 19934256); Pipotiazine (PMID 20615392); Thiothixene (PMID 19934256); 6-Hydroxymethyletoricoxib (PMID 19515014, 19934256); Genistein (PMID 12814970); Dantron (PMID 14562683); Flunarizine (PMID 19515014, 19934256); Rotigotine (PMID 18691132); Mianserin (PMID 19934256); Agomelatine (PMID 21916789); Nilvadipine (PMID 19934256); Fospropofol (PMID 9771309, 12234619); Fosaprepitant (PMID 18983233); Niclosamide (PMID 11124226); Phenacetin

## Pathways
Acetaminophen Metabolism Pathway (SMP00640); Caffeine metabolism (map00232); Caffeine Metabolism (SMP00028); Chemical carcinogenesis - DNA adducts (map05204); Clomipramine Metabolism Pathway (SMP00639); Clopidogrel Action Pathway (SMP00260); Clopidogrel Metabolism Pathway (SMP00610); Doxepin Metabolism Pathway (SMP00641); Drug metabolism - cytochrome P450 (map00982); Imipramine Action Pathway (SMP00422); Imipramine Metabolism Pathway (SMP00625); Lidocaine (Antiarrhythmic) Action Pathway (SMP00328); Lidocaine (Local Anaesthetic) Action Pathway (SMP00398); Lidocaine (Local Anaesthetic) Metabolism Pathway (SMP00620); Linoleic acid metabolism (map00591); Metabolism of xenobiotics by cytochrome P450 (map00980); Phenytoin (Antiarrhythmic) Action Pathway (SMP00327); Retinol metabolism (map00830); Tryptophan metabolism (map00380)

## Gene Ontology
Biological process: oxidative demethylation; xenobiotic metabolic process; cellular response to cadmium ion; lung development; methylation; regulation of gene expression; dibenzo-p-dioxin metabolic process; porphyrin-containing compound metabolic process; toxin biosynthetic process; steroid catabolic process; oxidative deethylation; monoterpenoid metabolic process; monocarboxylic acid metabolic process; heterocycle metabolic process; exogenous drug catabolic process; cellular respiration; alkaloid metabolic process; post-embryonic development; hydrogen peroxide biosynthetic process
Cellular component: endoplasmic reticulum membrane
Function: heme binding; cation binding; metal ion binding; binding; catalytic activity; transition metal ion binding; oxidoreductase activity; electron carrier activity; iron ion binding; monooxygenase activity; oxidoreductase activity, acting on paired donors, with incorporation or reduction of molecular oxygen, reduced flavin or flavoprotein as one donor, and incorporation of one atom of oxygen; ion binding
Molecular function: heme binding; caffeine oxidase activity; oxidoreductase activity, acting on paired donors, with incorporation or reduction of molecular oxygen, reduced flavin or flavoprotein as one donor, and incorporation of one atom of oxygen; demethylase activity; electron carrier activity; iron ion binding; aromatase activity
Process: oxidation reduction; metabolic process

## References
PMID 15489334, PMID 15469410, PMID 11207026, PMID 3000715, PMID 15643613, PMID 3755823, PMID 3462722, PMID 2575218, PMID 3681487, PMID 3517618, PMID 14725854, PMID 17311915, PMID 9884316, PMID 11295848, PMID 14563787, PMID 15770072, PMID 16522833